Curated chemical-gene interactions, Comparative Toxicogenomics Database
Organism: Pusa sibirica

The compound results in increased activity of protein:
- PPARA (PMID 18504957)

Compound: perfluorooctanoic acid (MeSH C023036)
